# (-)-delta-Cadinene
KEGG compound C20182
Also called: (1R,8aS)-4,7-Dimethyl-1-(propan-2-yl)-1,2,3,5,6,8a-hexahydronaphthalene

Properties
Formula: C15H24
Exact mass: 204.1878
Mol weight: 204.35

Reactions
trans,trans-Farnesyl diphosphate <=> (-)-delta-Cadinene + Diphosphate (R09897, EC 4.2.3.97)

Cross-references
PubChem: 163311925
